Biosynthesis of IPP and DMAPP via the mevalonate pathway (A) and the mevalonate-independent (DXP) pathway (B)
Metabolic engineering of essential oil yield and composition in mint by altering expression of deoxyxylulose phosphate reductoisomerase and menthofuran synthase. Soheil S. Mahmoud, et al. Proc Natl Acad Sci U S A. 2001 Jul 17;98(15):8915-8920. PMC37535, F1

Biosynthesis of IPP and DMAPP via the mevalonate pathway (A) and the mevalonate-independent (DXP) pathway (B). The indicated enzymes are: AACT, acetyl-CoA/acetyl-CoA C-acetyltransferase; HMGS, 3-hydroxy-3-methylglutaryl-CoA synthase; HMGR, 3-hydroxy-3-methylglutaryl-CoA reductase; MK, mevalonate kinase; PMK, phosphomevalonate kinase; MDC, mevalonate-5-diphosphate decarboxylase; DXPS, 1-deoxyxylulose-5-phosphate synthase; DXR, 1-deoxyxylulose-5-phosphate reductoisomerase; MCT, 2-C-methylerythritol-4-phosphate (MEP) cytidyltransferase; CMK, 4-(cytidine-5′-diphospho)-2-C-methylerythritol kinase; MECPS, 2-C-methylerythritol-2,4-cyclodiphosphate synthase; and IPP isomerase (IPPI). The circled P denotes the phosphate moiety. The large open arrows indicate several as-yet-unidentified steps. The pathway may give rise to IPP and DMAPP independently () of the interconversion catalyzed by IPPI.
